Pathway figure: Metabolism and distribution of baicalin and baicalein within the body involve several key processes
Paper: Integrated neurobehavioral and organ-specific safety profiling of baicalin: acute/subacute toxicity studies. Jiali Yang, et al. Front Pharmacol. 2025;16(NA). PMC12408625, F10

Caption: The metabolism and distribution of baicalin and baicalein within the body involve several key processes. Following oral administration, baicalin is transported to the intestine, where is enzymatically converted into baicalein by β-glucuronidase (GUS). Subsequently, the absorbed baicalein undergoes conversion back into baicalin via UDP-glucuronosyltransferase (UGT) in the liver, entering the enterohepatic circulation. Throughout this metabolic pathway, baicalin is capable of being distributed to various organs, including the brain, liver, gut, and others
